Pathway: S-adenosyl-L-methionine biosynthesis
Organism: Ruegeria pomeroyi (strain ATCC 700808 / DSM 15171 / DSS-3) (Silicibacter pomeroyi)

Class: Amino-acid biosynthesis

Sub-pathway: S-adenosyl-L-methionine from L-methionine
Step 1 of 1: S-adenosylmethionine synthase, gene metK (SPOA0011), UniProt Q5LLL2, EC 2.5.1.6
  L-methionine + ATP + H2O = S-adenosyl-L-methionine + phosphate + diphosphate [RHEA:21080]
  Cofactors: Mg(2+), K(+)
  Location: Cytoplasm
  Function: Catalyzes the formation of S-adenosylmethionine (AdoMet) from methionine and ATP. The overall synthetic reaction is composed of two sequential steps, AdoMet formation and the subsequent tripolyphosphate hydrolysis which occurs prior to release of AdoMet from the enzyme.
  Evidence for the pathway: by sequence model
